Canonical activation of NLRP3 proceeds via a two-step pathway
Targeting the NLRP3 inflammasome in kidney disease: molecular mechanisms, pathogenic roles, and emerging small-molecule therapeutics. Yanfang Luo, et al. Front Immunol. 2025 Nov 20;16(NA). PMC12675237, F2

Canonical activation of NLRP3 proceeds via a two-step pathway. Step 1: Signal 1 (also termed “priming”), acts through cell surface receptors such as TNF-R, TLR, or IL-1R. This pathway induces priming at both the transcriptional level (NLRP3 itself or, more prominently, precursor forms of IL-1 family cytokines) and the posttranslational level (NLRP3 and other pathway components). This includes removal and addition of modifications that place NLRP3 into a primed or “armed” state. Subsequently, signal 2 can trigger NLRP3 activation. This may involve multiple agonists, many of which act by inducing intracellular potassium efflux. These potassium-dependent agonists include pore-forming toxins (e.g., nigericin or LukAB), amyloid proteins, ion channels, and lysosome-disrupting agents. Additionally, potassium-independent agonists exist, which appear to act via mitochondria and/or mitochondria-derived activators, such as oxidized mitochondrial DNA or cardiolipin. Through currently unknown molecular steps, both potassium-dependent and potassium-independent stimuli converge on NLRP3 and promote its activation, involving conformational changes that enable initial binding to ASC and subsequently to caspase-1. This may occur via one of two parallel pathways and may involve the adaptor protein NEK7. Within the fully assembled inflammasome, caspase-1 processes IL-1 family cytokines as well as other substrates such as GSDMD. Particularly in its cleaved form, GSDMD forms pores that facilitate the release of IL-1 and other alarmins but also lead to cell death in the form of pyroptosis

Text mining of the figure suggests these Homo sapiens genes: MYD88, TRAF2, NLRP3, FADD, MAVS, CASP5, CASP4, CASP8, GSDMD, CASP1, NEK7, CASP12, IL18
